Drosophila melanogaster as a model to study innate immune memory
Drosophila melanogaster as a model to study innate immune memory. Marta Arch, et al. Front Microbiol. 2022;13:991678. PMC9630750, F3

Schematic representation of the interorgan communication during infection in Drosophila melanogaster. In response to ingested pathogens, these microorganisms might either break the gut epithelium themselves or release peptidoglycan (PGN) from their cell walls into the hemolymph. The enterocytes (ECs) are also able to release reactive oxygen species (ROS) in response to tissue damage. These circulating signals are sensed by the hemocytes located close to the gut epithelium. Hemocyte-expressed Decapentaplegic (Dpp) and Unpaireds (Upds) during early stages of the infection activate the intestinal stem cells (ISCs) proliferation to cope with tissue damage. Hemocytes-derived Upds also induce accumulation of the transcription factor dFOXO in the fat body via JAK/STAT pathway. Activation of dFOXO induces expression of AMPs and a systemic metabolic dysregulation that mobilizes energy resourced toward phagocytic cells. Finally, infection-induced Upd3 in enterocytes activate the JAK/STAT signaling pathway in visceral muscles (VM), which in turns promote ISCs proliferation, as well as activation of the close-located hemocytes.

Automatic matches of the figure's words to Homo sapiens gene names (unchecked): NFS1, SPG7, DSPP, UROD, ADSL, JAK1, JAK2, JAK3, TYK2, SOAT1, STAT1, STAT2, STAT3, STAT4, STAT6, STAT5A, STAT5B, CD36, FAT1
